MNXR132500: kynurenine--oxoglutarate transaminase

Reaction: Unknown + 4-(2-aminophenyl)-2,4-dioxobutanoate = 2-oxoadipate + L-kynurenine
Not balanced or not checked.
Compounds:
- Unknown (MNXM1104963; sabiorkM:7)
- 4-(2-aminophenyl)-2,4-dioxobutanoate (MNXM466; chebi:58147), C10H8NO4, charge -1, SMILES NC1=C(C(=O)CC(=O)C(=O)[O-])C=CC=C1
- 2-oxoadipate (MNXM263; chebi:57499), C6H6O5, charge -2, SMILES O=C([O-])CCCC(=O)C(=O)[O-]
- L-kynurenine (MNXM733142; chebi:57959), C10H12N2O3, charge 0, SMILES NC1=CC=CC=C1C(=O)C[C@H]([NH3+])C(=O)[O-]
EC numbers: 2.6.1.7 (kynurenine--oxoglutarate transaminase)

The same reaction in each source database:
- SABIO-RK 13962: 2-Oxoadipate + L-Kynurenine = Unknown + 4-(2-Aminophenyl)-2,4-dioxobutanoate
